Curated chemical-gene interactions, Comparative Toxicogenomics Database
Organism: Canis lupus familiaris

Interactions in context:
- [Ranolazine co-treated with the compound] affects the expression of ATP2A2 protein (PMID 18820026)
- CYP2D15 affects the metabolism of the compound (PMID 7786018)
- [Ranolazine co-treated with the compound] affects the expression of EGR1 protein (PMID 18820026)
- [Ranolazine co-treated with the compound] affects the expression of GATA4 protein (PMID 18820026)
- [Ranolazine co-treated with the compound] affects the expression of NAB1 protein (PMID 18820026)
- [Ranolazine co-treated with the compound] affects the expression of SLC8A1 protein (PMID 18820026)

Effects on cell and tissue processes:
- the compound inhibits the reaction [Dobutamine results in increased vasodilation], in Heart, Arteries (PMID 6177943)

Compound: Metoprolol (MeSH D008790)
